Structure of the Epidermal Permeability Barrier and Role of 12R-LOX Pathway
The origin of hydroxy-cyclohexenone fatty acids from skin barrier protein and relevance to covalent binding of ceramides. Saori Noguchi, et al. J Lipid Res. 2025 Jul;66(7). PMC12274931, F1

Structure of the Epidermal Permeability Barrier and Role of 12R-LOX Pathway. A: Corneocytes of the epidermal barrier have a shell of polymerized protein, the CE (corneocyte envelope), comprised of loricrin, involucrin, small proline-rich proteins, periplakin, envoplakin and other minor components (6, 17, 18). The outside surface of the CE has a coating of covalently bound fatty acids and ceramides, the CLE (corneocyte lipid envelope, in red), required for barrier function with adjacent corneocytes fused together as CE-CLE/extracellular lipid lamellae/CLE-CE. B: Formation of the covalently bound CLE requires oxidation of linoleate esterified in the acylceramide Cer-EOS by the consecutive actions of the three enzymes 12R-LOX, eLOX-3, and SDR9C7 forming the 9,10-epoxy-13-keto derivative, which is capable of non-enzymic covalent attachment to proteins of the CE. C: Mild alkaline hydrolysis of epidermal barrier proteins releases multiple lipids including two hydroxy-cyclohexenones (19), the origin of which is the topic of this manuscript
